Pathway figure: Model of p38 MAP kinase regulation of G1 progression
Paper: The Transcriptional Repressor HBP1 Is a Target of the p38 Mitogen-Activated Protein Kinase Pathway in Cell Cycle Regulation. Mei Xiu, et al. Mol Cell Biol. 2003 Dec;23(23):8890-8901. PMC262665, F9
Automatic matches of the figure's words to Homo sapiens gene names (unchecked): MAP2K6, MAP2K3, MAPK13, MAPK12, CCND1, MAPK14, MAPK11, HBP1

Caption: Model of p38 MAP kinase regulation of G1 progression. Upon appropriate stimuli, the p38 MAP kinase phosphorylates several substrates involved in either activation of the cell cycle (cyclin D1) or inhibition of the cell cycle (p21CIP and HBP1). Phosphorylation of cyclin D1 results in proteosome-mediated degradation and decreased protein levels (). By contrast, phosphorylation of p21CIP () and HBP1 (this work) result in protection from proteosome-mediated degradation and increased protein levels. These observations suggest that the p38 MAP kinase may control a network of G1regulatory proteins that regulate G1 progression through regulation of their stability.
